EC 3.6.1.2: trimetaphosphatase

Reaction catalysed:
- trimetaphosphate + H2O = triphosphate + 2 H(+)
Class: Hydrolases (EC 3.-.-.-) > Acting on acid anhydrides (EC 3.6.-.-) > In phosphorus-containing anhydrides (EC 3.6.1.-)
Rhea reactions: trimetaphosphate + H2O = triphosphate + 2 H(+) (RHEA:11088)
